MNXR207291: reaction in the MetaNetX namespace

Reaction: hydrogencarbonate [side 1] + S-Glutathionyl-Ethacrynic-Acid [side 1] + prostaglandin H2 [side 2] = hydrogencarbonate [side 2] + S-Glutathionyl-Ethacrynic-Acid [side 2] + prostaglandin H2 [side 1]
Mass and charge balanced. Transport between compartments.
Compounds:
- hydrogencarbonate (MNXM1094693; chebi:17544), CHO3, charge -1, SMILES [H]OC(=O)[O-]
- S-Glutathionyl-Ethacrynic-Acid (MNXM1372797; vmhM:HC02201), C23H25Cl2N3O9S, charge -1, SMILES C=C(CC)C(=O)C1=C(Cl)C(Cl)=C(OCC(=O)SC[C@H](N=C([O-])CCC(N)C([O])=O)C(O)=NCC(=O)O)C=C1
- prostaglandin H2 (MNXM730289; chebi:57405), C20H31O5, charge -1, SMILES CCCCC[C@H](O)/C=C/[C@@H]1[C@@H](C/C=C\CCCC(=O)[O-])[C@@H]2C[C@H]1OO2

The same reaction in each source database:
- VMH r2304: Bicarbonate [cytosol] + prostaglandin H2(1-) [extracellular] + S-Glutathionyl-Ethacrynic-Acid [cytosol] => Bicarbonate [extracellular] + prostaglandin H2(1-) [cytosol] + S-Glutathionyl-Ethacrynic-Acid [extracellular]
